Reaction: trans,trans-Farnesyl diphosphate + CYP124 <-> Enzyme-ligand complex (SABIO-RK)

Mycobacterium tuberculosis: methyl-branched lipid omega-hydroxylase (EC 1.14.15.14), cyp124 (P9WPP3). Source: Biochemical and structural characterization of CYP124: a methyl-branched lipid omega-hydroxylase from Mycobacterium tuberculosis (PMID 19933331).
  CYP124 + trans,trans-Farnesyl diphosphate => Enzyme-ligand complex